ODF2: pathway-derived functional interactions
Reactome functional interaction network. Organism: Homo sapiens.

ODF2 acts on [catalysis] RAB8A.
ODF2 acts on and is acted on by [activation, catalysis, same complex, shared input] PLK1.
ODF2 is acted on by [activation] SEPTIN2.
ODF2 is acted on by [expression control] ELK4.
ODF2 is functionally linked, without direction, to [same complex, shared input] AHI1, AJUBA, B9D1, B9D2, BORA, C2CD3, CC2D2A, CEP164, CEP83, CEP89, FBF1, HMMR, MARK4, MKS1, MZT1, MZT2A, MZT2B, NEDD1, NME7, NPHP1, NPHP4, NUMA1, RAB11A, RAB3IP, RPGRIP1L, SCLT1, TCTN1, TCTN2, TCTN3, TMEM216, TMEM67, TPX2, TTBK2, TUBG1, TUBG2, TUBGCP2, TUBGCP3, TUBGCP4, TUBGCP5, TUBGCP6.
ODF2 is functionally linked, without direction, to [same complex] ACTR1A, AKAP9, ALMS1, AURKA, CCP110, CDK1, CDK5RAP2, CEP131, CEP135, CEP152, CEP162, CEP192, CEP250, CEP290, CEP41, CEP43, CEP57, CEP63, CEP70, CEP72, CEP76, CEP78, CEP97, CETN2, CKAP5, CLASP1, CNTRL, CPAP, CSNK1D, CSNK1E, DCTN1, DCTN2, DCTN3, DYNC1H1, DYNC1I2, DYNLL1, HAUS1, HAUS2, HAUS3, HAUS4, HAUS5, HAUS6, HAUS7, HAUS8, HSP90AA1, IQCB1, KIF24, MAPRE1, NDE1, NEK2, NINL, OFD1, PAFAH1B1, PCM1, PCNT, PLK4, PPP2R1A, PRKACA, PRKAR2B, SDCCAG8, SFI1, SSNA1, TUBA1A, TUBA4A, TUBB, TUBB4A, TUBB4B, YWHAE, YWHAG.